Ganglioside GT1b(d20:0)

SwissLipids class SLM:000758593.
Synonyms: N-acetyl-alpha-neuraminosyl-(2->3)-beta-D-galactosyl-(1->3)-N-acetyl-beta-D-galactosaminyl-(1->4)-[N-acetyl-alpha-neuraminosyl-(2->8)-N-acetyl-alpha-neuraminosyl-(2->3)]-beta-D-galactosyl-(1->4)-beta-D-glucosyl-(1<->1')-ceramide(d20:0)(3-)
Parent class: Ganglioside GT1b
Formula: C80H133N5O47R
SMILES: [C@@]1(O[C@H]2[C@H]([C@H](O[C@H]([C@@H]2O)O[C@@H]3[C@H](O[C@@H](OC[C@@H]([C@@H](CCCCCCCCCCCCCCCCC)O)NC(=O)*)[C@@H]([C@H]3O)O)CO)CO)O[C@H]4[C@@H]([C@H]([C@@H](O)[C@H](O4)CO)O[C@@H]5O[C@@H]([C@@H]([C@@H]([C@H]5O)O[C@]6(O[C@]([C@@H]([C@H](C6)O)NC(C)=O)([C@@H]([C@@H](CO)O)O)[H])C([O-])=O)O)CO)NC(C)=O)(O[C@]([C@H](NC(=O)C)[C@H](C1)O)([C@@H]([C@H](O[C@]7(O[C@]([C@@H]([C@H](C7)O)NC(C)=O)([C@@H]([C@@H](CO)O)O)[H])C([O-])=O)CO)O)[H])C([O-])=O
ChEBI: CHEBI:141741
Lipid structures in the class: 85